# Diacylglyceryl-N,N,N-trimethylhomoserine
KEGG compound C18169
Also called: DGTS

## Properties
  Formula: C12H19NO7R2

## Reactions
  Diacylglycerylhomoserine + 3 S-Adenosyl-L-methionine <=> Diacylglyceryl-N,N,N-trimethylhomoserine + 3 S-Adenosyl-L-homocysteine (R09073)

## Pathways
  Glycerophospholipid metabolism (map00564)

## Classification
  Lipids > GL  Glycerolipids > GL00 Other Glycerolipids

## Comment
  Generic compound in reaction hierarchy

## Cross-references
  PubChem: 96024385
  ChEBI: 81558
